adinazolam
Homo sapiens, Comparative Toxicogenomics Database, MeSH C039668

Interactions in context:
- CYP2C19 protein results in decreased methylation of adinazolam (PMID 9600717)
- Omeprazole inhibits the reaction [CYP2C19 protein results in decreased methylation of adinazolam] (PMID 9600717)
- CYP3A4 protein results in decreased methylation of adinazolam (PMID 9600717)
- Ketoconazole inhibits the reaction [CYP3A4 protein results in decreased methylation of adinazolam] (PMID 9600717)
- Troleandomycin inhibits the reaction [CYP3A4 protein results in decreased methylation of adinazolam] (PMID 9600717)
